# taxoid 2alpha-hydroxylase
EC 1.14.14.183
Class: Oxidoreductases > Acting on paired donors, with incorporation or reduction of molecular oxygen > With reduced flavin or flavoprotein as one donor, and incorporation of one atom of oxygen into the other donor
Systematic name: taxusin, [reduced NADPH---hemoprotein reductase]:oxygen 2-oxidoreductase

[Reaction]
- (1) taxusin + [reduced NADPH---hemoprotein reductase] + O2 = 2alpha-hydroxytaxusin + [oxidized NADPH---hemoprotein reductase] + H2O
- (2) 7beta-hydroxytaxusin + [reduced NADPH---hemoprotein reductase] + O2 = 2alpha,7beta-dihydroxytaxusin + [oxidized NADPH---hemoprotein reductase] + H2O

[Reactions in KEGG]
- Taxusin + [Reduced NADPH---hemoprotein reductase] + Oxygen <=> 2alpha-Hydroxytaxusin + [Oxidized NADPH---hemoprotein reductase] + H2O (R13019)
- 7beta-Hydroxytaxusin + [Reduced NADPH---hemoprotein reductase] + Oxygen <=> 2alpha,7beta-Dihydroxytaxusin + [Oxidized NADPH---hemoprotein reductase] + H2O (R13020)

[Substrates]
- taxusin; [reduced NADPH---hemoprotein reductase]; O2; 7beta-hydroxytaxusin

[Products]
- 2alpha-hydroxytaxusin; [oxidized NADPH---hemoprotein reductase]; H2O; 2alpha,7beta-dihydroxytaxusin

[Comment]
- A cytochrome P-450 (heme-thiolate) protein from the yew tree Taxus cuspidata. Does not act on earlier intermediates in taxol biosynthesis.

[Orthologs]
- taxoid 2alpha-hydroxylase (K25953)

[History]
- EC 1.14.14.183 created 2022

[References]
- Chau M et al. Taxol biosynthesis: Molecular cloning and characterization of a cytochrome P450 taxoid 7 beta-hydroxylase. Chem Biol 11:663-72 (2004) PMID:15157877
- Chau M and Croteau R. Molecular cloning and characterization of a cytochrome P450 taxoid 2alpha-hydroxylase involved in Taxol biosynthesis. Arch Biochem Biophys 427:48-57 (2004) PMID:15178487
